A compound

Properties
Formula: C11H19NO9
Exact mass: 309.1060
Mol weight: 309.27

Reactions
this compound <=> N-Acetyl-beta-neuraminate (R09797, EC 5.1.3.24)
this compound <=> Aceneuramate (R12769, EC 5.1.3.24)

The compound described above: N-Acetyl-alpha-neuraminate
KEGG compound C19909
Also called: alpha-Neu5Ac

Cross-references
PubChem: 135626375
PDB-CCD: SIA[PDBj]
